ROP_32700 regulon
Rhodococcus sp. RHA1, RegPrecise 3

Regulator family: GntR/Others
Regulator locus tag: RHA1_ro03477
Regulog: ROP_32700 - Nocardiaceae
Regulator type: Transcription factor
Size: 6 genes in 2 operons
Method: comparative genomics reconstruction; positions are relative to the first gene's start codon

Regulated operons:
Operon COG2814-COG4336-COG1540-alhA-alhB
  Sites: CCATGTTAAACGATC at -111 (score 3.6); GATCGTTGAACGATT at -79 (score 5.5)
  COG2814 (RHA1_ro03476): Major facilitator superfamily transporter
  COG4336 (RHA1_ro03475): hypothetical protein possibly connected to lactam utilization and allophanate hydrolase
  COG1540 (RHA1_ro03474): Uncharacterized proteins, homologs of lactam utilization protein B
  alhA (RHA1_ro03473): Putative allophanate hydrolase 2, subunit 1 (EC 3.5.1.54)
  alhB (RHA1_ro03472): Putative allophanate hydrolase 2, subunit 2 (EC 3.5.1.54)
Operon ROP_32700
  Sites: AATCGTTCAACGATC at -111 (score 5.5); GATCGTTTAACATGG at -79 (score 3.6)
  ROP_32700 (RHA1_ro03477): Transcriptional regulator, GntR family
